Causal activity model. Organism: Homo sapiens.

1. ubiquitin-like ligase-substrate adaptor activity, enabled by SMAD6 [direct assay: PMID 16299379]
   input: SMURF1 [PMID 16299379]; RUNX2 [PMID 16299379]
   occurs in: nucleus [PMID 19561075]
   part of: proteasome-mediated ubiquitin-dependent protein catabolic process (part of negative regulation of osteoblast differentiation) [PMID 16299379]
   directly positively regulates (+) step 2 (SMURF1 ubiquitin protein ligase activity) [direct assay: PMID 19561075]
2. ubiquitin protein ligase activity, enabled by SMURF1 [deletion mutation phenotypic: PMID 19561075]
   input: RUNX2 [PMID 16299379]
   occurs in: nucleus [PMID 12519765]
   part of: proteasome-mediated ubiquitin-dependent protein catabolic process (part of negative regulation of osteoblast differentiation) [PMID 11278251]
   directly negatively regulates (-) step 3 (RUNX2 DNA-binding transcription activator activity) [deletion mutation phenotypic: PMID 19561075]
3. DNA-binding transcription activator activity, enabled by RUNX2 [direct assay: PMID 12145306]
   occurs in: nucleus [PMID 28505335]
   part of: osteoblast differentiation [PMID 12217689]
   indirectly positively regulates (+) step 4 (BGLAP structural constituent of bone) [direct assay: PMID 12145306]
4. structural constituent of bone, enabled by BGLAP [biological aspect of ancestor: GO_REF:0000033]
   occurs in: cytoplasm [PMID 11856645]
   part of: osteoblast differentiation [GO_REF:0000033]

Gene products: BGLAP, RUNX2, SMAD6, SMURF1

Model: SMAD6-SMURF1-mediated degradation of RUNX2 leading to inhibition of osteoblast differentiation (Human)